pathway: Citrate cycle (TCA cycle)

ModelSEED model template for mycobacteria. Each reaction is followed by the functional roles that bring it into a model.

NAD + Isocitrate => NADH + CO2 + 2-Oxoglutarate (rxn00505; conditional)
  requires: Isocitrate dehydrogenase 3 subunit alpha, mitochondrial precursor (EC 1.1.1.41) OR Isocitrate dehydrogenase 3 subunit beta, mitochondrial precursor (EC 1.1.1.41) OR Isocitrate dehydrogenase [NAD] (EC 1.1.1.41) OR Isocitrate dehydrogenase 3 subunit gamma, mitochondrial precursor (EC 1.1.1.41) OR Isocitrate dehydrogenase [NAD] subunit I, mitochondrial precursor (EC 1.1.1.41) OR Isocitrate dehydrogenase [NAD] subunit II, mitochondrial precursor (EC 1.1.1.41) OR isocitrate---homoisocitrate dehydrogenase (EC 1.1.1.286) OR isocitrate dehydrogenase (NAD+) (EC 1.1.1.41)
2-Oxoglutarate + TPP + H+ => CO2 + 3-Carboxy-1-hydroxypropyl-ThPP (rxn00441; conditional)
  requires: 2-oxoglutarate dehydrogenase E1 component (EC 1.2.4.2)
Lipoamide + 3-Carboxy-1-hydroxypropyl-ThPP <=> TPP + S-Succinyldihydrolipoamide (rxn02376; conditional)
  requires: 2-oxoglutarate dehydrogenase E1 component (EC 1.2.4.2)
Succinyl-CoA + Dihydrolipoamide <=> CoA + S-Succinyldihydrolipoamide (rxn01872; conditional)
  requires: Dihydrolipoamide succinyltransferase component (E2) of 2-oxoglutarate dehydrogenase complex (EC 2.3.1.61)
CoA + Succinate + ITP <=> Phosphate + Succinyl-CoA + IDP (rxn00520; conditional)
  requires: Succinyl-CoA ligase [GDP-forming] beta chain (EC 6.2.1.4)
Succinyl-CoA + Enzyme N6-(dihydrolipoyl)lysine <=> CoA + [Dihydrolipoyllysine-residue succinyltransferase] S-succinyldihydrolipoyllysine (rxn31235; gapfilling)
NADP + Isocitrate <=> NADPH + H+ + Oxalosuccinate (rxn01387; conditional)
  requires: Isocitrate dehydrogenase [NADP] (EC 1.1.1.42) OR isocitrate dehydrogenase (NADP+) (EC 1.1.1.42)
H+ + Oxalosuccinate => CO2 + 2-Oxoglutarate (rxn00199; conditional)
  requires: Isocitrate dehydrogenase [NADP] (EC 1.1.1.42) OR isocitrate dehydrogenase (NADP+) (EC 1.1.1.42)
NAD + D-threo-Isocitric acid => NADH + CO2 + 2-Oxoglutarate (rxn15056; gapfilling)
NAD + D-erythro-Isocitric acid => NADH + CO2 + 2-Oxoglutarate (rxn15057; gapfilling)
NADP + D-threo-Isocitric acid <=> NADPH + H+ + Oxalosuccinate (rxn15278; gapfilling)
NADP + D-erythro-Isocitric acid <=> NADPH + H+ + Oxalosuccinate (rxn15279; gapfilling)
3-Carboxy-1-hydroxypropyl-ThPP + Enzyme N6-(lipoyl)lysine <=> TPP + [Dihydrolipoyllysine-residue succinyltransferase] S-succinyldihydrolipoyllysine (rxn31243; gapfilling)